Organism: Escherichia coli K-12 MG1655
Source: ECMDB

Reactions of these enzymes among the pathway's metabolites:
1. Carbon dioxide + Water => Hydrogen carbonate; enzyme: Carbonic anhydrase 1 (cynT), Carbonic anhydrase 2 (can)
2. Hydrogen carbonate + Cyanate + Hydrogen Ion => Carbamic acid; enzyme: Cyanate hydratase (cynS)
3. Hydrogen carbonate + Cyanate + Hydrogen Ion => Carbon dioxide + Carbamic acid; enzyme: Cyanate hydratase (cynS)

Proteins:
Carbonic anhydrase 1 (cynT, b0339, P0ABE9); Carbonic anhydrase 2 (can, b0126, P61517); Cyanate hydratase (cynS, b0340, P00816); Cyanate transport protein cynX (cynX, b0341, P17583)

Metabolites:
Ammonium; Carbamic acid; Carbon dioxide; Cyanate; Hydrogen carbonate; Hydrogen ion; Water

Pathway: cyanate degradation (PW002099)